Organism: Staphylococcus aureus (strain bovine RF122 / ET3-1)

Sub-pathway: carbamoyl phosphate from L-arginine
Step 1 of 2: Arginine deiminase, gene arcA (SAB2510c), UniProt Q2YZ66, EC 3.5.3.6
  L-arginine + H2O = L-citrulline + NH4(+) [RHEA:19597]
  Location: Cytoplasm
  Evidence for the pathway: by sequence model

Pathway: L-arginine degradation via ADI pathway (amino-acid degradation) in Staphylococcus aureus (strain bovine RF122 / ET3-1).
